Complex: ANGPTL4-LRP6-SDC1 complex
Species: Homo sapiens
Database: CORUM
Description: ANGPTL4 as a Wnt signaling antagonist binds to syndecans and forms a ternary complex with the Wnt co-receptor Lipoprotein receptor-related protein 6 (LRP6). This protein complex is internalized via clathrin-mediated endocytosis and degraded in lysosomes, leading to attenuation of Wnt/beta-catenin signaling (PMID:29017031).
Functions: regulation of canonical Wnt signaling pathway
Cell line: HepG2 cells
Purification: pull down
Reference: PMID 29017031

Subunits (3):
- ANGPTL4 (angiopoietin like 4): Angiopoietin-related protein 4
- LRP6 (LDL receptor related protein 6): Low-density lipoprotein receptor-related protein 6
- SDC1 (syndecan 1): Syndecan-1
